Organism: Homo sapiens

Regulation collected from pathway and interaction resources:
- WNT5A (Protein Wnt-5a) activates [this gene product] [CellCall, CellChatDB, CellPhoneDB, CellTalkDB, KEGG, LRdb, NetPath, SIGNOR, Wang, connectomeDB2020; PMID 24032637, 17804197, 15578921, 16273260, 21903638]
- WNT3A (Protein Wnt-3a) activates [this gene product] [CellCall, CellTalkDB, SIGNOR, Wang; PMID 18212053, 10601008, 21078818]
- WNT1 (Proto-oncogene Wnt-1) activates [this gene product] [CellCall, CellTalkDB, EMBRACE, Fantom5, HPMR, Ramilowski2015, SIGNOR, Wang, connectomeDB2020, iTALK; PMID 14642436, 15578921]
- WNT11 (Protein Wnt-11) activates [this gene product] [CellCall, CellChatDB, SIGNOR, Wang; PMID 15578921, 16273260]
- WNT2 (Protein Wnt-2) activates [this gene product] [CellCall, CellTalkDB, LRdb, NetPath, Wang, connectomeDB2020; PMID 24032637, 19038973]
- WNT4 (Protein Wnt-4) activates [this gene product] [KEGG, SignaLink3, Wang; PMID 14671310, 23331499]
- WNT5B (Protein Wnt-5b) activates [this gene product] [CellCall, CellChatDB, SIGNOR, Wang; PMID 15578921, 16273260]
- CTHRC1 (Collagen triple helix repeat-containing protein 1) acts on [this gene product] [CellTalkDB, Cellinker, EMBRACE, Fantom5, Ramilowski2015, connectomeDB2020, iTALK, talklr; PMID 18606138]
- LRRK2 (Leucine-rich repeat serine/threonine-protein kinase 2) acts on [this gene product] [PhosphoSite, REACH, Sparser; PMID 32641508]
- MYOC (Myocilin) acts on [this gene product] [Cellinker, EMBRACE, Fantom5, Ramilowski2015, connectomeDB2020, iTALK, talklr; PMID 19188438]
- WNT10A (Protein Wnt-10a) activates [this gene product] [SIGNOR, Wang; PMID 15578921]
- WNT10B (Protein Wnt-10b) activates [this gene product] [SIGNOR, Wang; PMID 15578921]
- WNT16 (Protein Wnt-16) activates [this gene product] [SIGNOR, Wang; PMID 15578921]
- WNT2B (Protein Wnt-2b) activates [this gene product] [SIGNOR, Wang; PMID 15578921]
- WNT3 (Proto-oncogene Wnt-3) activates [this gene product] [SIGNOR, Wang; PMID 15578921]
- WNT6 (Protein Wnt-6) activates [this gene product] [SIGNOR, Wang; PMID 15578921]
- WNT7A (Protein Wnt-7a) activates [this gene product] [SIGNOR, Wang; PMID 15578921]
- WNT7B (Protein Wnt-7b) activates [this gene product] [SIGNOR, Wang; PMID 15578921]
- WNT8A (Protein Wnt-8a) activates [this gene product] [SIGNOR, Wang; PMID 15578921]
- WNT8B (Protein Wnt-8b) activates [this gene product] [SIGNOR, Wang; PMID 15578921]
- WNT9A (Protein Wnt-9a) activates [this gene product] [SIGNOR, Wang; PMID 15578921]
- WNT9B (Protein Wnt-9b) activates [this gene product] [SIGNOR, Wang; PMID 15578921]
- Signalling regulators without a cited paper, each inhibits [this gene product]: RNF43, ZNRF3 [KEGG-MEDICUS]; SFRP1, SFRP2, SFRP4, SFRP5 [Wang]
- Signalling regulators without a cited paper, each activates [this gene product]: ROR1, ROR2, RYK [CellChatDB-cofactors]
- CTNNB1 (Catenin beta-1) induces transcription of [this gene product] [TFactS; PMID 15473860]
- hsa-miR-31 targets the mRNA of [this gene product] [miRTarBase, miRecords; PMID 19524507]
- hsa-miR-31* targets the mRNA of [this gene product] [miRecords; PMID 19524507]
- hsa-miR-340-5p targets the mRNA of [this gene product] [miRTarBase; PMID 33609235]
- hsa-miR-579-3p targets the mRNA of [this gene product] [miRTarBase; PMID 33114016]
- Small molecules without a cited paper, each acts on [this gene product]: 36314 [CancerDrugsDB]
- Phosphorylation at Thr598 by LRRK2 [PhosphoSite, REACH, Sparser; PMID 32641508]

Intercellular roles and location: adhesion, cell surface, extracellular, intracellular, matrix adhesion, plasma membrane, plasma membrane transmembrane, receptor, transmembrane
NetPath pathways: Wnt
SignaLink pathways: WNT

Target: FZD3
Identifier: Q9NPG1
Protein name: Frizzled-3